ML 9
Gallus gallus, Comparative Toxicogenomics Database, MeSH C056218

Interactions in context:
- ML 9 inhibits the reaction [FGF1 protein alternative form results in increased phosphorylation of AKT3 protein] (PMID 15517595)

Effects on cell and tissue processes:
- ML 9 results in decreased neuron projection extension, in Spinal Cord, Cells, Cultured (PMID 9497005)
